(2Z,4Z)-2-hydroxyhepta-2,4-diene-1,7-dioate = (4Z)-2-oxohept-4-enedioate
Rhea reaction RHEA:38035

Participants:
- (2Z,4Z)-2-hydroxyhepta-2,4-diene-1,7-dioate [(2Z,4Z)-2-hydroxyhepta-2,4-dienedioate]: CHEBI:87504; formula C7H6O5, charge -2; SMILES O=C([O-])C/C=C\C=C(/O)C(=O)[O-]
- (4Z)-2-oxohept-4-enedioate: CHEBI:87507; formula C7H6O5, charge -2; SMILES O=C([O-])C/C=C\CC(=O)C(=O)[O-]
Reaction SMILES (left to right): O=C([O-])C/C=C\C=C(/O)C(=O)[O-]>>O=C([O-])C/C=C\CC(=O)C(=O)[O-]
Status: approved, chemically balanced.
Cross-references: MetaCyc RXN1K-87
Comment: RHEA:38035 part of RHEA:14397 Published in: Johnson, W.H.; Hajipour, G.; Whitman, C.P. Stereochemical studies of 5-(carboxymethyl)-2-hydroxymuconate isomerase and 5-(carboxymethyl)-2-oxo-3-hexene-1,6-dioate decarboxylase from Escherichia coli C: mechanistic and evolutionary implications. J. Am. Chem. Soc. 117, 8719-8726 (1995)

Literature: PMID:7026235
